Organism: Homo sapiens

Receptors in cell-cell communication lists:
CD244 (Natural killer cell receptor 2B4): listed by Cellinker (via LIANA), NicheNet v2
IGSF21 (Immunoglobulin superfamily member 21): listed by Cellinker (via LIANA), NicheNet v2
KREMEN1 (Kremen protein 1): listed by Cellinker (via LIANA), NicheNet v2
NTM (Neurotrimin): listed by Cellinker (via LIANA), NicheNet v2

Ligand: CD79B
Protein name: B-cell antigen receptor complex-associated protein beta chain